iEcDH1_1363: Phenylalanine metabolism
Organism: Escherichia coli DH1
1 reaction and 5 genes.
The model file names no subsystems; reactions are grouped by the subsystem or pathway that their identifiers have in BiGG, VMH, KEGG or MetaCyc, so a group may be only a fragment of its pathway.

- Hydrogen + O2 + Phenylacetyl-CoA → 1,2-Dihydroxy-1,2-dihydrophenylacetyl-CoA in the cytosol. Phenylacetyl-CoA oxygenase/reductase, encoded by EcDH1_2255 and EcDH1_2253 and EcDH1_2256 and EcDH1_2254 and paaA. MetaNetX MNXR102613.

Genes: EcDH1_2255, EcDH1_2253, EcDH1_2256, EcDH1_2254, paaA